An enzyme

Reaction:
- L-arogenate + 2-oxoglutarate = prephenate + L-glutamate

Reactions in KEGG:
- L-Arogenate + 2-Oxoglutarate <=> Prephenate + L-Glutamate (R07276)

Substrates:
- L-arogenate; 2-oxoglutarate

Products:
- prephenate; L-glutamate

Pathways:
- Phenylalanine, tyrosine and tryptophan biosynthesis (map00400)
- Metabolic pathways (map01100)

Name of this enzyme: glutamate---prephenate aminotransferase
EC 2.6.1.79
Class: Transferases > Transferring nitrogenous groups > Transaminases
Systematic name: L-arogenate:2-oxoglutarate aminotransferase
Also called: prephenate transaminase (ambiguous); PAT (ambiguous); L-glutamate:prephenate aminotransferase

Comment:
- A pyridoxal-phosphate protein. Aspartate can also act as the amino donor, but more slowly (cf. EC 2.6.1.78, aspartate---prephenate aminotransferase). The enzyme from higher plants shows a marked preference for prephenate as substrate compared to pyruvate, phenylpyruvate or 4-hydroxyphenylpyruvate [1].

Orthologs:
- bifunctional aspartate aminotransferase and glutamate/aspartate-prephenate aminotransferase (PAT, AAT, K15849): Arabidopsis AAT

History:
- EC 2.6.1.79 created 2005

References:
- Bonner CA and Jensen RA. Novel features of prephenate aminotransferase from cell cultures of Nicotiana silvestris. Arch Biochem Biophys 238:237-46 (1985) PMID:3985619
- Siehl DL et al. Tyrosine biosynthesis in Sorghum bicolor: characteristics of prephenate aminotransferase. Z Naturforsch [C] 41:79-86 (1986) PMID:2939644
- Bonner C and Jensen R. Prephenate aminotransferase. Methods Enzymol 142:479-87 (1987) PMID:3298985
